Kinetic measurements of one enzymatic reaction
Bos taurus: alcohol dehydrogenase (NADP+) (EC 1.1.1.2), AKR1A1 (Q3ZCJ2). Source: Purification and Characterization of a Reduced Nicotinamide Adenine Dinucleotide Phosphate-linked Aldehyde Reductase from Brain (PMID 4393513).
  forward direction; pH 7, 22 °C; Km(4-Hydroxyphenylglycolaldehyde) 1.6e-05 M, Vmax 4.222e-06 mol s^-1 g^-1
Homo sapiens: aldehyde reductase (EC 1.1.1.21), AKR1B1 (P15121). Source: Purification and characterization of human-brain aldose reductase (PMID 6814912).
  forward direction; tissue brain; rate law Michaelis-Menten; pH 7, 25 °C; kcat 0.47 s^-1, concentration(NADPH) 8e-05 M, Km(4-Hydroxyphenylglycolaldehyde) 3e-06 M
Sus scrofa: alcohol dehydrogenase (NADP+) (EC 1.1.1.2), AKR1A1 (P50578). Source: The purification and properties of an NADPH-linked aldehyde reductase from pig brain (PMID 4145890).
  forward direction; tissue brain; pH 7.2, 30 °C; concentration(NADPH) 0.00015 M, Km(4-Hydroxyphenylglycolaldehyde) 6.5e-05 M

Reaction: H+ + NADPH + 4-Hydroxyphenylglycolaldehyde <-> NADP+ + 4-Hydroxyphenylethyl alcohol (SABIO-RK)